Pathway figure: Molecular Mechanisms Involving the Sonic Hedgehog Pathway in Lung Cancer Therapy: Recent Advances
Paper: Molecular Mechanisms Involving the Sonic Hedgehog Pathway in Lung Cancer Therapy: Recent Advances. Chao Ma, et al. Front Oncol. 2022;12:729088. PMC9010822, F3
Automatic matches of the figure's words to Homo sapiens gene names (unchecked): PIK3CA, TGFBI, MAL

Caption: Construction of the crosstalk network for both HH pathway and other cancer-related pathways using the STRING database. The left bottom literal statements are the alternative names of the molecule.
